# pyroglutamate porin OpdO pyroglutatmate porin OpdO (opdO, PA2113); also called opdO

Organism: Pseudomonas aeruginosa PAO1
Location: Outer Membrane
General function: transport
Specific function: porin activity